An enzyme

[Reaction]
GDP-mannose + GlcA-beta-(1->2)-D-Man-alpha-(1->3)-D-Glc-beta-(1->4)-D-Glc-alpha-1-diphospho-ditrans,octacis-undecaprenol = GDP + D-Man-beta-(1->4)- GlcA-beta-(1->2)-D-Man-alpha-(1->3)-D-Glc-beta-(1->4)-D-Glc-alpha-1-diphospho-ditrans,octacis-undecaprenol

[Reactions in KEGG]
GDP-mannose + D-GlcA-beta-(1->2)-D-Man-alpha-(1->3)-D-Glc-beta-(1->4)-D-Glc-alpha-1-diphospho-ditrans,octacis-undecaprenol <=> GDP + D-Man-beta-(1->4)-GlcA-beta-(1->2)-D-Man-alpha-(1->3)-D-Glc-beta-(1->4)-D-Glc-alpha-1-diphospho-ditrans,octacis-undecaprenol (R09734)

[Substrates]
GDP-mannose; GlcA-beta-(1->2)-D-Man-alpha-(1->3)-D-Glc-beta-(1->4)-D-Glc-alpha-1-diphospho-ditrans,octacis-undecaprenol

[Products]
GDP; D-Man-beta-(1->4)- GlcA-beta-(1->2)-D-Man-alpha-(1->3)-D-Glc-beta-(1->4)-D-Glc-alpha-1-diphospho-ditrans,octacis-undecaprenol

The enzyme described above: GlcA-beta-(1->2)-D-Man-alpha-(1->3)-D-Glc-beta-(1->4)-D-Glc-alpha-1-diphospho-ditrans,octacis-undecaprenol 4-beta-mannosyltransferase
EC 2.4.1.251
Class: Transferases > Glycosyltransferases > Hexosyltransferases
Systematic name: GDP-mannose:GlcA-beta-(1->2)-D-Man-alpha-(1->3)-D-Glc-beta-(1->4)-D-Glc-alpha-1-diphospho-ditrans,octacis-undecaprenol 4-beta-mannosyltransferase
Also called: GumI

[Comment]
The enzyme is involved in the biosynthesis of the exopolysaccharide xanthan.

[Orthologs]
beta-1,4-mannosyltransferase (gumI, K13658)

[History]
EC 2.4.1.251 created 2011

[References]
Katzen F et al. Xanthomonas campestris pv. campestris gum mutants: effects on xanthan biosynthesis and plant virulence. J Bacteriol 180:1607-17 (1998) PMID:9537354
Ielpi L et al. Sequential assembly and polymerization of the polyprenol-linked pentasaccharide repeating unit of the xanthan polysaccharide in Xanthomonas campestris. J Bacteriol 175:2490-500 (1993) PMID:7683019
Kim SY et al. Mutational analysis of the gum gene cluster required for xanthan biosynthesis in  Xanthomonas oryzae pv oryzae. Biotechnol Lett 31:265-70 (2009) PMID:18854951
